Reactions recorded in ECMDB (Escherichia coli K-12 MG1655)

PS(16:1(9Z)/19:0cycv8c) + Hydrogen ion => PE(16:1(9Z)/19:0cycv8c) + Carbon dioxide (PW_R005832)
PS(16:1(9Z)/19:0cycw8c) + Hydrogen ion => PE(16:1(9Z)/19:0cycw8c) + Carbon dioxide (PW_R005833)
PS(17:0cycw7c/12:0(3-OH)) + Hydrogen ion => PE(17:0cycw7c/12:0(3-OH)) + Carbon dioxide (PW_R005834)
PS(17:0cycw7c/16:0) + Hydrogen ion => PE(17:0cycw7c/16:0) + Carbon dioxide (PW_R005835)
PS(18:1(9Z)/15:0cyclo) + Hydrogen ion => PE(18:1(9Z)/15:0cyclo) + Carbon dioxide (PW_R005838)
PS(18:1(9Z)/19:0cycv8c) + Hydrogen ion => PE(18:1(9Z)/19:0cycv8c) + Carbon dioxide (PW_R005839)
PS(18:1(9Z)/19:0cycw8c) + Hydrogen ion => PE(18:1(9Z)/19:0cycw8c) + Carbon dioxide (PW_R005840)
PS(19:0cycv8c/18:1(9Z)) + Hydrogen ion => PE(19:0cycv8c/18:1(9Z)) + Carbon dioxide (PW_R005841)
PS(19:0/16:1(9Z)) + Hydrogen ion => PE(19:0/16:1(9Z)) + Carbon dioxide (PW_R005843)
PS(19:0/18:1(11Z)) + Hydrogen ion => PE(19:0/18:1(11Z)) + Carbon dioxide (PW_R005844)
PS(19:0cycv8c/10:0(3-OH)) + Hydrogen ion => PE(19:0cycv8c/10:0(3-OH)) + Carbon dioxide (PW_R005845)
PS(19:0cycv8c/12:0(3-OH)) + Hydrogen ion => PE(19:0cycv8c/12:0(3-OH)) + Carbon dioxide (PW_R005846)
PS(19:iso/10:0(3-OH)) + Hydrogen ion => PE(19:iso/10:0(3-OH)) + Carbon dioxide (PW_R005847)
PS(19:iso/12:0(3-OH)) + Hydrogen ion => PE(19:iso/12:0(3-OH)) + Carbon dioxide (PW_R005848)
PS(19:iso/14:0(3-OH)) + Hydrogen ion => PE(19:iso/14:0(3-OH)) + Carbon dioxide (PW_R005849)
PS(19:iso/14:0) + Hydrogen ion => PE(19:iso/14:0) + Carbon dioxide (PW_R005850)
Glutathione + 2-(S-Glutathionyl)acetyl chloride => 2-(S-Glutathionyl)acetyl glutathione + Hydrochloric acid (PW_R005816)
Phenylhydantoin + Water <=> phenylureidoacetic acid (PW_R005870)
Homocysteine + S-Methylmethionine <=> 2 L-Methionine + Hydrogen ion (PW_R005874)
Salicin 6-phosphate + Water => β-D-glucose 1-phosphate + Salicyl alcohol (PW_R005875)
UDP-α-D-galactose <=> UDP-D-Galacto-1,4-furanose (PW_R005887)
Ubiquinone-0 + Succinic acid => Ubiquinol-0 + Fumaric acid (PW_R005886)
Glucaric acid => Water + 2-Dehydro-3-deoxy-D-glucarate (PW_R005867)
2 DG(18:1(11Z)/0:0/18:1(9Z)) + Cytidine triphosphate + Hydrogen ion => 2 CDP-DG(18:1(11Z)/18:1(9Z)) + Pyrophosphate (PW_R005863)
2 DG(18:1(9Z)/0:0/18:1(11Z)) + Cytidine triphosphate + Hydrogen ion => 2 CDP-DG(18:1(9Z)/18:1(11Z)) + Pyrophosphate (PW_R005865)
2 CDP-DG(18:1(9Z)/18:1(11Z)) + Glycerol 3-phosphate => 2 PGP(18:1(11Z)/18:1(11Z)) + Cytidine monophosphate + Hydrogen ion (PW_R005864)
2 PGP(10:0(3-OH)/15:0) + Water => 2 PG(10:0(3-OH)/15:0) + Phosphate (PW_R005851)
2 PGP(14:0(3-OH)/16:0) + Water => 2 PG(14:0(3-OH)/16:0) + Phosphate (PW_R005852)
2 PGP(14:0(3-OH)/19:0cycv8c) + Water => 2 PG(14:0(3-OH)/19:0cycv8c) + Phosphate (PW_R005853)
2 PGP(16:0/19:0) + Water => 2 PG(16:0/19:0) + Phosphate (PW_R005854)
2 PGP(16:0/19:1(9Z)) + Water => 2 PG(16:0/19:1(9Z)) + Phosphate (PW_R005855)
2 PGP(18:1(11Z)/18:1(11Z)) + Water => 2 PG(18:1(11Z)/18:1(11Z)) + Phosphate (PW_R005856)
2 PGP(18:1(11Z)/18:1(11Z)) + Water => 2 PG(18:1(11Z)/18:1(9Z)) + Phosphate (PW_R005857)
2 PGP(19:1(9Z)/16:0) + Water => 2 PG(19:1(9Z)/16:0) + Phosphate (PW_R005858)
2 PGP(18:1(11Z)/18:1(11Z)) + Water => 2 PG(18:1(9Z)/18:1(11Z)) + Phosphate (PW_R005860)
Precorrin 2 + NAD <=> Sirohydrochlorin + NADH + 2 Hydrogen ion (PW_R005872)
Trimethylamine N-Oxide + NADH + 2 Hydrogen ion => Trimethylamine + NAD + Water (PW_R005885)
3-(2,3-Dihydroxyphenyl)propionic acid + Oxygen => (2E,4Z)-2-hydroxy-6-oxonona-2,4-diene-1,9-dioate + Hydrogen ion (PW_R005882)
(2E,4Z)-2-hydroxy-6-oxonona-2,4-diene-1,9-dioate + Water => (2Z)-2-hydroxypenta-2,4-dienoate + Succinic acid + Hydrogen ion (PW_R005883)
2-Aminomalonate semialdehyde + NADPH + Hydrogen ion <=> NADP + L-Serine (PW_R005862)
2-Deoxygluconate + NAD => 3-Dehydro-2-deoxy-D-gluconate + NADH + Hydrogen ion (PW_R005869)
Water + cis-Aconitic acid <=> Citric acid (PW_R005877)
Water + 2-Hydroxydeoxyadenosine 5'-triphosphate => Pyrophosphate + 2-hydroxy-dAMP (PW_R005889)
2-Deoxyglucose + HPr - phosphorylated => 2-Deoxy-D-glucose 6-phosphate + HPr (PW_RCT000178)
Sorbitol-6-phosphate + HPr - phosphorylated => HPr (PW_RCT000179)
Uracil + FMNH2 + Oxygen => Ureidoacrylate peracid + Flavin Mononucleotide + Hydrogen ion + Peroxyaminoacrylate (PW_R005905)
Ureidoacrylate peracid + Water => Peroxyaminoacrylate + Carbamic acid + Hydrogen ion + 3-Aminoacrylate (PW_R005906)
Peroxyaminoacrylate + an unknown reduced electron acceptor + 3-Aminoacrylate => 2-Aminoacrylic acid + an unknown oxidized electron acceptor (PW_R005908)
2-Aminoacrylic acid + Water + Hydrogen ion => Malonic semialdehyde + Ammonium (PW_R005909)
trans-Delta2, cis-delta4-decadienoyl-CoA + NADPH + Hydrogen ion => (2E)-Decenoyl-CoA + NADP (PW_R005912)
Adenosine triphosphate + Water + PE(14:0/14:0) => ADP + Hydrogen ion + Phosphate + PE(14:0/14:0) (PMID 21988831)
Riboflavin + NADPH + 2 Hydrogen ion => Riboflavin reduced + NADP (PW_R005914)
Hydrofluoric acid + Water => 2-Maleylacetate + hydrofluoric acid (PW_R005891)
5-Fluoromuconolactone + Water => 2-Maleylacetate + hydrofluoric acid (PW_R005892)
Cysteic acid + Oxoglutaric acid <=> L-Glutamate + 3-Sulfopyruvic acid (PW_R005927)
2-trans,5-cis-tetradecadienoyl-CoA <=> 3,5-Tetradecadienoyl-CoA (PW_R005902)
2-trans,5-cis-tetradecadienoyl-CoA + Water => 3-hydroxy-5-cis-tetradecenoyl-CoA (PW_R005904)
S-ribosyl-L-homocysteine => 4,5-Dihydroxy-2,3-pentanedione + Homocysteine (PW_R005929)
Bromobenzene-3,4-oxide + Glutathione <= 3,4-Dihydro-3-hydroxy-4-S-glutathionyl bromobenzene (PW_R005900)
(2-Naphthyl)methanol + NAD => 2-Naphthaldehyde + Hydrogen ion + NADH (PW_R005893)